Organism: Aspergillus fumigatus A1163
Core enzymes: TC (SHC/OSC), TC (SHC/OSC), TC (Pyr4)

Genes, in cluster order
- fumiS1 (AFUB_086820; EDP47976.1; 689 aa, -): squalene/oxidosqualene cyclase FumiS1
- fumiM (AFUB_086830; EDP47977.1; 482 aa, +): FAD-dependent monooxygenase FumiM
- fumiT (AFUB_086840; EDP47978.1; 435 aa, -): major facilitator superfamily transporter FumiT
- fumiP (AFUB_086850; EDP47979.1; 500 aa, +): cytochrome P450 monooxygenase FumiP
- fumiB (AFUB_086860; EDP47980.1; 245 aa, +): terpene cyclase FumiB
- fumiS2 (689 aa, -): putative squalene cyclase FumiS2

References: PMID 38773118, doi:10.26434/chemrxiv-2023-f0z8n

The cluster makes fumionoceroid C (FunBGCs FBGC00662).